glyceollin synthase
Rhea reaction RHEA:26047

Enzyme classification: EC 1.14.14.135, glyceollin synthase
Equation: (6aS,11aS)-2-dimethylallyl-3,6a,9-trihydroxypterocarpan + reduced [NADPH--hemoprotein reductase] + O2 = glyceollin II + oxidized [NADPH--hemoprotein reductase] + 2 H2O + H(+)
Left side:
- (6aS,11aS)-2-dimethylallyl-3,6a,9-trihydroxypterocarpan: CHEBI:50118; formula C20H20O5, charge 0; SMILES CC(C)=CCc1cc2c(cc1O)OC[C@@]1(O)c3ccc(O)cc3O[C@@H]21
- reduced [NADPH--hemoprotein reductase]: GENERIC:11964; reactive part FMNH2 (CHEBI:57618)
- O2 [dioxygen]: CHEBI:15379; formula O2, charge 0; SMILES O=O
Right side:
- glyceollin II [(−)-glyceollin II]: CHEBI:52127; formula C20H18O5, charge 0; SMILES CC1(C)C=Cc2cc3c(cc2O1)OC[C@@]1(O)c2ccc(O)cc2O[C@@H]31
- oxidized [NADPH--hemoprotein reductase]: GENERIC:11965; reactive part FMN (CHEBI:58210)
- H(+) [hydron]: CHEBI:15378; formula H, charge 1; SMILES [H+]
- 2 x H2O [water]: CHEBI:15377; formula H2O, charge 0; SMILES O
Reaction SMILES (left to right): [H][C@@]12OC3=CC(O)=CC=C3[C@]1(O)COC1=C2\C=C(CC=C(C)C)/C(O)=C\1.CC1=C(C)C=C2C(=C1)NC1=C(NC(=O)NC1=O)N2C[C@H](O)[C@H](O)[C@H](O)COP(=O)([O-])[O-].O=O>>[H][C@@]12OC3=C(C=CC(O)=C3)[C@]1(O)COC1=C/C3=C(C=CC(C)(C)O3)/C=C\12.CC1=C(C)C=C2C(=C1)/N=C1/C(=O)[N-]C(=O)N=C1N2C[C@H](O)[C@H](O)[C@H](O)COP(=O)([O-])[O-].[H]O[H].[H]O[H].[H+]
Status: approved, chemically balanced.
Gene Ontology function: GO:0033769 glyceollin synthase activity
Cross-references: MetaCyc RXN-4512; KEGG R07195

Literature: PMID:3369863
